Automatic matches of the figure's words to Homo sapiens gene names (unchecked): EGFR, GRB2, TSC2, TSC1, PTEN, RHEB, DEPTOR, MTOR, MLST8, RICTOR, GSK3B, BAD, MDM2, SGK1

Caption: mTOR signaling pathway in cellular process and regulation of various cellular functions
Paper: Current Insights of the Potential Plant Bioactive Compounds on Modulating the mTOR Signaling Pathway in Regulating Oncological Disorders. Sonali Khanal, et al. Phytother Res. 2025 Jul 27;39(9). PMC12423487, F1
Pathway figure: Current Insights of the Potential Plant Bioactive Compounds on Modulating the mTOR Signaling Pathway in Regulating Oncological Disorders
